Organism: Bos taurus
Type: enzyme
General function: Carbohydrate transport and metabolism
Specific function: Regulatory subunit of the calcium-regulated non-lysosomal thiol-protease which catalyzes limited proteolysis of substrates involved in cytoskeletal remodeling and signal transduction.

Associated metabolites
Calcium

Protein: Calpain small subunit 1 (gene CAPNS1, UniProt P13135, BMDBP01301)